Regulon: TPP regulon
Species: Desulfovibrio piger ATCC 29098
Database: RegPrecise 3
Biological process: Thiamine biosynthesis
Effector: Thiamine pyrophosphate
Regulator family: RF00059
Regulog: TPP - Desulfovibrionales
Regulator type: RNA regulatory element
Size: 2 genes in 2 operons
Method: comparative genomics reconstruction; positions are relative to the first gene's start codon

Regulated operons:
- thiS. Element: TGGGGGAGCCTGCGG... at -179 (score 15.4); GCCGTGCGGCCCTGC... at -127 (score 19.6). Genes: thiS (DESPIG_02760): Sulfur carrier protein ThiS.
- thiC. Element: GCCCGCCAGCTAGGG... at -162 (score 61.3). Genes: thiC (DESPIG_01371): Phosphomethylpyrimidine synthase.
